Methanogenesis: Molybdenum cofactor biosynthesis in Methanothermobacter thermautotrophicus str. Delta H
Subsystem of Casini2022 - genome scale metabolic model (iMTD22IC) of Methanothermobacter thermautotrophicus Delta H (BioModels MODEL2211290001), a genome-scale metabolic model of Methanothermobacter thermautotrophicus str. Delta H. It holds 2 reactions and 6 genes.

1. MoeA: molybdopterin molybdotransferase, EC 2.10.1.1
   Adenylated molybdopterin + Molybdate ion, MoO42-_c + Intracellular proton, H+_c -> Molybdoenzyme molybdenum cofactor + AMP + H2O  (cytosol)
   Genes: (ISG35_04740 or ISG35_06530) and ISG35_07520

2. MobA: molybdenum cofactor guanylyltransferase, EC 2.7.7.77
   Molybdoenzyme molybdenum cofactor + Guanosine 5'-triphosphate -> Guanylyl molybdenum cofactor, Molybdopterin guanine dinucleotide + Diphosphate  (cytosol)
   Genes: (ISG35_00625 or ISG35_02445) and ISG35_07420

Genes: ISG35_04740, ISG35_06530, ISG35_07520, ISG35_00625, ISG35_02445, ISG35_07420